LKAAEAR1 (Homo sapiens): relations recorded in Comparative Toxicogenomics Database

LKAAEAR1 is affected by cisplatin [PMID 27392435]; sunitinib [PMID 31533062]; valproic acid [PMID 29154799].